M10: Matrix metallopeptidase
Class: enzyme

Members:
1. MMP1: MMP1 (matrix metallopeptidase 1)
2. MMP2: MMP2 (matrix metallopeptidase 2)
3. MMP3: MMP3 (matrix metallopeptidase 3)
4. MMP7: MMP7 (matrix metallopeptidase 7)
5. MMP8: MMP8 (matrix metallopeptidase 8)
6. MMP9: MMP9 (matrix metallopeptidase 9)
7. MMP10: MMP10 (matrix metallopeptidase 10)
8. MMP11: MMP11 (matrix metallopeptidase 11)
9. MMP12: MMP12 (matrix metallopeptidase 12)
10. MMP13: MMP13 (matrix metallopeptidase 13)
11. MMP14: MMP14 (matrix metallopeptidase 14)
12. MMP15: MMP15 (matrix metallopeptidase 15)
13. MMP16: MMP16 (matrix metallopeptidase 16)
14. MMP17: MMP17 (matrix metallopeptidase 17)
15. MMP19: MMP19 (matrix metallopeptidase 19)
16. MMP20: MMP20 (matrix metallopeptidase 20)
17. MMP21: MMP21 (matrix metallopeptidase 21)
18. MMP23: MMP23B (matrix metallopeptidase 23B)
19. MMP24: MMP24 (matrix metallopeptidase 24)
20. MMP25: MMP25 (matrix metallopeptidase 25)
21. MMP26: MMP26 (matrix metallopeptidase 26)
22. MMP27: MMP27 (matrix metallopeptidase 27)
23. MMP28: MMP28 (matrix metallopeptidase 28)